Endoplasmic reticulum stress inducing autophagy
Role of endoplasmic reticulum stress and autophagy as interlinking pathways in the pathogenesis of inflammatory bowel disease. Shuhei Hosomi, et al. Curr Opin Gastroenterol. ;31(1):81-88. PMC4592163, F1

Endoplasmic reticulum stress inducing autophagy. BIP (GRP78) senses the presence of misfolded proteins and releases ATF6, IRE1 and PERK to allow them to enter their active states, resulting in transcriptional programs that relieve the ER stress and activate autophagy. ATF4, downstream of the PERK-eIFα pathway, transactivates LC3b and Atg7, resulting in activation of the compensatory autophagic mechanism.

Candidate Homo sapiens genes, from OCR of the figure and alias matching: ATF6, EIF2A, ATF4, ATG7
Candidate Mus musculus genes, from OCR of the figure and alias matching: Atf6, Eif2a, Atf4, Atg7
